MNXR197335: 4-oxalmesaconate isomerase

Reaction: 4-oxalomesaconate (keto form) (MNXM114348) = 4-Carboxy-2-hydroxyhexa-2,4-dienedioate (MNXM1365052)
Not balanced or not checked.
EC numbers: 5.3.3.10 (5-carboxymethyl-2-hydroxymuconate Delta-isomerase)

The same reaction in each source database:
- ModelSEED rxn12709 (4-oxalmesaconate isomerase; OMAIS): 4-oxalomesaconate (keto form) = 4-Carboxy-2-hydroxyhexa-2,4-dienedioate
